EC 2.7.7.68, 2-phospho-L-lactate guanylyltransferase (SABIO-RK enzyme)
Other names: GTP:2-phospho-L-lactate guanylyltransferase; CofC; MJ0887
Class: Transferases > Transferring phosphorous-containing groups > Nucleotidyltransferases

Reactions measured:
- GTP + (2S)-2-Phospholactate <-> Diphosphate + (2S)-Lactyl-2-diphospho-5'-guanosine